# Slc1a2+Gls2
Organism: Mus musculus

Receptors in cell-cell communication lists:
- Gria1 (Glutamate receptor 1): listed by CellChatDB v2; Glutamate signalling; non-protein signaling; PMID 24155668, 14612154
- Gria2 (Glutamate receptor 2): listed by CellChatDB v2; Glutamate signalling; non-protein signaling; PMID 24155668, 14612154
- Gria3 (Glutamate receptor 3): listed by CellChatDB v2; Glutamate signalling; non-protein signaling; PMID 24155668, 14612154
- Gria4 (Glutamate receptor 4): listed by CellChatDB v2; Glutamate signalling; non-protein signaling; PMID 24155668, 14612154
- Grik1 (Glutamate receptor ionotropic, kainate 1): listed by CellChatDB v2; Glutamate signalling; non-protein signaling; PMID 24155668, 14612154
- Grik1+Grik4: listed by CellChatDB v2; Glutamate signalling; non-protein signaling; PMID 24155668, 31776169, 32594024
- Grik1+Grik5: listed by CellChatDB v2; Glutamate signalling; non-protein signaling; PMID 24155668, 31776169, 32594024
- Grik2 (Glutamate receptor ionotropic, kainate 2): listed by CellChatDB v2; Glutamate signalling; non-protein signaling; PMID 24155668, 14612154
- Grik2+Grik4: listed by CellChatDB v2; Glutamate signalling; non-protein signaling; PMID 24155668, 31776169, 32594024
- Grik2+Grik5: listed by CellChatDB v2; Glutamate signalling; non-protein signaling; PMID 24155668, 31776169, 32594024
- Grik3 (Glutamate receptor ionotropic, kainate 3): listed by CellChatDB v2; Glutamate signalling; non-protein signaling; PMID 24155668, 14612154
- Grik3+Grik4: listed by CellChatDB v2; Glutamate signalling; non-protein signaling; PMID 24155668, 31776169, 32594024
- Grik3+Grik5: listed by CellChatDB v2; Glutamate signalling; non-protein signaling; PMID 24155668, 31776169, 32594024
- Grin1+Grin2a: listed by CellChatDB v2; Glutamate signalling; non-protein signaling; PMID 24155668, 31776169, 32594024
- Grin1+Grin2b: listed by CellChatDB v2; Glutamate signalling; non-protein signaling; PMID 24155668, 31776169, 32594024
- Grin1+Grin2c: listed by CellChatDB v2; Glutamate signalling; non-protein signaling; PMID 24155668, 31776169, 32594024
- Grin1+Grin2d: listed by CellChatDB v2; Glutamate signalling; non-protein signaling; PMID 24155668, 31776169, 32594024
- Grm1 (Metabotropic glutamate receptor 1): listed by CellChatDB v2; Glutamate signalling; non-protein signaling; PMID 24155668, 14612154
- Grm2 (Metabotropic glutamate receptor 2): listed by CellChatDB v2; Glutamate signalling; non-protein signaling; PMID 24155668, 14612154
- Grm3 (Metabotropic glutamate receptor 3): listed by CellChatDB v2; Glutamate signalling; non-protein signaling; PMID 24155668, 14612154
- Grm4 (Metabotropic glutamate receptor 4): listed by CellChatDB v2; Glutamate signalling; non-protein signaling; PMID 24155668, 14612154
- Grm5 (Metabotropic glutamate receptor 5): listed by CellChatDB v2; Glutamate signalling; non-protein signaling; PMID 24155668, 14612154
- Grm6 (Metabotropic glutamate receptor 6): listed by CellChatDB v2; Glutamate signalling; non-protein signaling; PMID 24155668, 14612154
- Grm7 (Metabotropic glutamate receptor 7): listed by CellChatDB v2; Glutamate signalling; non-protein signaling; PMID 24155668, 14612154
- Grm8 (Metabotropic glutamate receptor 8): listed by CellChatDB v2; Glutamate signalling; non-protein signaling; PMID 24155668, 14612154